ModelSEED model template for Gram-positive bacteria, version 7. Each reaction is followed by the functional roles that bring it into a model.

NH3 + 2-Oxoglutarate <=> H2O + 4-Oxoglutaramate (rxn00201; gapfilling)
2-Oxoglutarate + L-Histidine <=> L-Glutamate + Imidazole pyruvate (rxn00862; conditional)
L-Glutamate + Formamide => H2O + N-Formimino-L-glutamate (rxn01639; conditional)
  requires: Formiminoglutamase (EC 3.5.3.8)
H2O + N-Formimino-L-glutamate <=> NH3 + N-Formyl-L-glutamate (rxn01640; conditional)
  requires: Formiminoglutamic iminohydrolase (EC 3.5.3.13)
ATP + PRPP => PPi + H+ + Phosphoribosyl-ATP (rxn00789; conditional)
  requires: ATP phosphoribosyltransferase (EC 2.4.2.17) OR ATP phosphoribosyltransferase regulatory subunit (EC 2.4.2.17) OR ATP phosphoribosyltransferase (EC 2.4.2.17) => HisGl OR ATP phosphoribosyltransferase (EC 2.4.2.17) => HisGs OR ATP phosphoribosyltransferase catalytic subunit (EC 2.4.2.17)
H2O + Phosphoribosyl-ATP => PPi + 2 H+ + Phosphoribosyl-AMP (rxn02834; conditional)
  requires: Phosphoribosyl-ATP pyrophosphatase (EC 3.6.1.31)
H2O + Phosphoribosyl-AMP <=> phosphoribosylformiminoaicar-phosphate (rxn02835; conditional)
  requires: Phosphoribosyl-AMP cyclohydrolase (EC 3.5.4.19)
H+ + phosphoribosylformiminoaicar-phosphate <=> phosphoribulosylformimino-AICAR-phosphate (rxn03175; conditional)
  requires: Phosphoribosylformimino-5-aminoimidazole carboxamide ribotide isomerase (EC 5.3.1.16)
L-Glutamine + phosphoribulosylformimino-AICAR-phosphate => L-Glutamate + 2 H+ + D-erythro-imidazol-glycerol-phosphate + AICAR (rxn03135; conditional)
  requires: (Imidazole glycerol phosphate synthase cyclase subunit (EC 4.1.3.-) AND Imidazole glycerol phosphate synthase amidotransferase subunit (EC 2.4.2.-) AND Imidazole glycerol phosphate synthase cyclase subunit AND Imidazole glycerol phosphate synthase amidotransferase subunit HisH) OR Similar to imidazole glycerol phosphate synthase amidotransferase subunit (LPS cluster) OR Similar to imidazole glycerol phosphate synthase cyclase subunit (LPS cluster), type 2 OR Similar to imidazole glycerol phosphate synthase cyclase subunit (LPS cluster)
D-erythro-imidazol-glycerol-phosphate => H2O + imidazole acetol-phosphate (rxn02473; conditional)
  requires: Imidazoleglycerol-phosphate dehydratase (EC 4.2.1.19)
2-Oxoglutarate + L-histidinol-phosphate <=> L-Glutamate + imidazole acetol-phosphate (rxn02320; conditional)
  requires: Biosynthetic Aromatic amino acid aminotransferase beta (EC 2.6.1.57) AND Histidinol-phosphate aminotransferase (EC 2.6.1.9)
S-Adenosyl-homocysteine + H+ + 1-Methylhistidine <=> S-Adenosyl-L-methionine + L-Histidine (rxn00860; conditional)
H+ + L-Histidine => CO2 + Histamine (rxn00866; conditional)
  requires: histidine decarboxylase (EC 4.1.1.22) AND Histidine decarboxylase, pyruvoyl type, proenzyme precursor (EC 4.1.1.22)
H2O + O2 + Histamine => NH3 + H2O2 + Imidazole acetaldehyde (rxn01550; conditional)
H2O + NAD + Imidazole acetaldehyde => NADH + 2 H+ + 4-Imidazoleacetate (rxn02853; conditional)
  requires: Aldehyde dehydrogenase (EC 1.2.1.3)
NADH + O2 + H+ + 4-Imidazoleacetate => H2O + NAD + Imidazolone acetate (rxn02854; conditional)
N-Formimino-L-aspartate <=> H2O + Imidazolone acetate (rxn02942; conditional)
H2O + N-Formimino-L-aspartate <=> NH3 + N-Formyl-L-aspartate (rxn02282; conditional)
S-Adenosyl-L-methionine + Carnosine <=> S-Adenosyl-homocysteine + H+ + Anserine (rxn01546; conditional)
H2O + H+ + 4-Imidazolone-5-propanoate => N-Formimino-L-glutamate (rxn01642; conditional)
  requires: Imidazolonepropionase (EC 3.5.2.7)
H+ + 4-Imidazolone-5-propanoate <=> H2O + Urocanate (rxn02085; conditional)
  requires: Urocanate hydratase (EC 4.2.1.49)
L-Histidine => NH3 + Urocanate (rxn00867; conditional)
  requires: Histidine ammonia-lyase (EC 4.3.1.3)
H2O + L-histidinol-phosphate => Phosphate + L-Histidinol (rxn02160; conditional)
  requires: Histidinol-phosphatase [alternative form] (EC 3.1.3.15) OR Histidinol-phosphatase (EC 3.1.3.15)
NAD + L-Histidinol <=> NADH + H+ + L-Histidinal (rxn02159; conditional)
  requires: Histidinol dehydrogenase (EC 1.1.1.23)
H2O + NAD + L-Histidinal => NADH + 2 H+ + L-Histidine (rxn00863; conditional)
  requires: Histidinol dehydrogenase (EC 1.1.1.23)
Ergothioneine <=> (CH3)3N + Thiourocanic acid (rxn03331; gapfilling)
H2O + H+ + 4-Imidazolone-5-propanoate <=> Formylisoglutamine (rxn11596; gapfilling)
H2O + O2 + H+ + 4-Imidazolone-5-propanoate => H2O2 + Hydantoin-propionate (rxn14394; conditional)
H2O + Hydantoin-propionate <=> H+ + N-Carbamyl-L-glutamate (rxn03329; gapfilling)
CO2 + NH3 + L-Glutamate <=> H2O + 2 H+ + N-Carbamyl-L-glutamate (rxn00188; conditional)
Acetyl-CoA + Histamine => CoA + H+ + 4-(beta-Acetylaminoethyl)imidazole (rxn01551; conditional)
S-Adenosyl-L-methionine + Histamine <=> S-Adenosyl-homocysteine + H+ + 3-Methylhistamine (rxn01554; conditional)
H2O + O2 + 3-Methylhistamine => NH3 + H2O2 + Methylimidazoleacetaldehyde (rxn03195; conditional)
H2O + NAD + Methylimidazoleacetaldehyde <=> NADH + 2 H+ + Methylimidazoleacetate (rxn03400; conditional)
H2O + ATP + PRPP + 4-Imidazoleacetate => ADP + Phosphate + PPi + H+ + 1-(5-Phosphoribosyl)imidazole-4-acetate (rxn02855; conditional)
H2O + 1-(5-Phosphoribosyl)imidazole-4-acetate => Phosphate + H+ + (1-Ribosylimidazole)-4-acetate (rxn03090; gapfilling)
H+ + Imidazole pyruvate => CO2 + Imidazole acetaldehyde (rxn03328; gapfilling)
NADH + H+ + Imidazole pyruvate <=> NAD + Imidazole lactate (rxn03330; gapfilling)

The pathway above is Histidine metabolism.